MetaCyc pathway: L-tyrosine degradation V (Stickland reaction)

6 reactions in ModelSEED biochemistry, ordered through shared intermediates.

1. rxn00527 | L-tyrosine:2-oxoglutarate aminotransferase | 2-Oxoglutarate + L-Tyrosine <=> L-Glutamate + p-hydroxyphenylpyruvate | EC 2.6.1.1, 2.6.1.5, 2.6.1.57, 2.6.1.9; dG'0 0.1 +/- 0.0 kcal/mol (openTECR)
2. rxn02392 | 4-hydroxyphenyllactate:NAD+ oxidoreductase | NADH + H+ + p-hydroxyphenylpyruvate => NAD + HPL | EC 1.1.1.222, 1.1.1.237; dG'0 -8.3 +/- 2.1 kcal/mol (dGPredictor)
3. rxn46031 | unnamed reaction | Phloretate + ETF-Oxidized <=> 4-Coumarate + ETF-Reduced
4. rxn46948 | unnamed reaction | 4-Coumaroyl-CoA + (R)-3-(4-Hydroxyphenyl)lactate <=> 4-Coumarate + (R)-3-(4-hydroxyphenyl)lactoyl-CoA | dG'0 0.0 +/- 0.0 kcal/mol (eQuilibrator)
5. rxn44705 | unnamed reaction | (R)-3-(4-hydroxyphenyl)lactoyl-CoA <=> H2O + 4-Coumaroyl-CoA | dG'0 0.6 +/- 0.4 kcal/mol (eQuilibrator)
6. rxn02393 | (R)-3-(4-hydroxyphenyl)lactate:NAD+ 2-oxidoreductase | NADH + H+ + p-hydroxyphenylpyruvate => NAD + (R)-3-(4-Hydroxyphenyl)lactate | EC 1.1.1.110, 1.1.1.222

Classes: L-tyrosine Degradation; Proteinogenic Amino Acid Degradation; Amino Acid Degradation; Degradation/Utilization/Assimilation

Contains: 4-hydroxyphenylpyruvate biosynthesis